SES1 (SGD:S000002430)
GO-CAM causal activity model. Organism: Saccharomyces cerevisiae S288C.

Annotated activities:
- SES1 acts causally upstream of or within positive regulation of tRNA methylation (input ABP140) [direct assay: PMID 28003514]
- SES1 has serine-tRNA ligase activity [direct assay: PMID 3031581]
Other statements:
- SES1 (located in cytoplasm) [high throughput direct assay: PMID 11914276]
- SES1 (located in cytoplasm) [high throughput direct assay: PMID 14562095]
- SES1 (located in cytoplasmic stress granule) [high throughput direct assay: PMID 26777405]